CACNA1F (calcium channel, voltage-dependent, L type, alpha 1F subunit)
Signalling relations curated in SPIKE. Organism: Homo sapiens.

- Interacts with: FYN [PMID 17474147]